Phospholipid metabolism in Caenorhabditis elegans

Class: Lipid metabolism

Member: Lysophospholipid acyltransferase 5, gene mboa-6, UniProt O01925, EC 2.3.1.-, 2.3.1.23, 2.3.1.n7, 2.3.1.n6
  a 1-acyl-sn-glycero-3-phosphocholine + an acyl-CoA = a 1,2-diacyl-sn-glycero-3-phosphocholine + CoA [RHEA:12937] PMID:18782225
  a 1-acyl-sn-glycero-3-phospho-L-serine + an acyl-CoA = a 1,2-diacyl-sn-glycero-3-phospho-L-serine + CoA [RHEA:33191] PMID:18782225
  a 1-acyl-sn-glycero-3-phosphoethanolamine + an acyl-CoA = a 1,2-diacyl-sn-glycero-3-phosphoethanolamine + CoA [RHEA:32995] PMID:18782225
  Location: Endoplasmic reticulum membrane; Multi-pass membrane protein
  Function: Probable acyltransferase which may mediate the conversion of lysophosphatidylcholine (1-acyl-sn-glycero-3-phosphocholine or LPC) into phosphatidylcholine (1,2-diacyl-sn-glycero-3-phosphocholine or PC) (LPCAT activity). May also catalyze the conversion of lysophosphatidylethanolamine (1-acyl-2-hydroxy-sn-glycero-3-phosphoethanolamine or LPE) into phosphatidylethanolamine (1,2-diacyl-sn-glycero-3-phosphoethanolamine or PE) (LPEAT activity), as well as the conversion of lysophosphatidylserine (1-acyl-2-hydroxy-sn-glycero-3-phospho-L-serine or LPS) into phosphatidylserine (1,2-diacyl-sn-glycero-3-phospho-L-serine or PS) (LPSAT activity). Required for incorporation of arachidonic acid into PC, PE, and PS.
  Evidence for the pathway: experimental (PMID:18782225)
Member: Membrane-bound acylglycerophosphatidylinositol O-acyltransferase mboa-7, gene mboa-7, UniProt Q19468, EC 2.3.1.-
  1-octadecanoyl-sn-glycero-3-phospho-(1D-myo-inositol) + (5Z,8Z,11Z,14Z,17Z)-eicosapentaenoyl-CoA => 1-octadecanoyl-2-(5Z,8Z,11Z,14Z,17Z-eicosapentaenoyl)-sn-glycero-3-phospho-(1D-myo-inositol) + CoA [RHEA:36839] PMID:18094042
  a 1-acyl-sn-glycero-3-phospho-(1D-myo-inositol) + (5Z,8Z,11Z,14Z,17Z)-eicosapentaenoyl-CoA => a 1-acyl-2-(5Z,8Z,11Z,14Z,17Z-eicosapentaenoyl)-sn-glycero-3-phospho-(1D-myo-inositol) + CoA [RHEA:37011] PMID:18094042
  a 1-acyl-sn-glycero-3-phospho-(1D-myo-inositol) + (5Z,8Z,11Z,14Z)-eicosatetraenoyl-CoA => a 1-acyl-2-(5Z,8Z,11Z,14Z-eicosatetraenoyl)-sn-glycero-3-phospho-(1D-myo-inositol) + CoA [RHEA:37015] PMID:18094042, PMID:22862955
  Location: Membrane; Multi-pass membrane protein
  Function: Acyltransferase which mediates the conversion of lysophosphatidylinositol (1-acyl-sn-glycero-3-phosphatidylinositol or LPI) into phosphatidylinositol (1,2-diacyl-sn-glycero-3-phosphoinositol or PI) (LPIAT activity). Prefers sn-2-LPI rather than sn-1-LPI as the acyl acceptor. Lysophospholipid acyltransferases (LPLATs) catalyze the reacylation step of the phospholipid remodeling pathway also known as the Lands cycle. Involved in the selective incorporation of arachidonoyl-CoA ((5Z,8Z,11Z,14Z)-eicosatetraenoyl-CoA) and (5Z,8Z,11Z,14Z,17Z)-eicosapentaenoyl-CoA (EPA-CoA) into PI (PubMed:18094042). Besides its role in biomembranes, PI is a precursor of PI 3-phosphate (PIP3) and its fatty acid composition has an important role in PI3P signaling (PubMed:22862955).
  Evidence for the pathway: experimental (PMID:18094042, PMID:22862955)
